Curated chemical-gene interactions, Comparative Toxicogenomics Database
Organism: organism not stated

The compound results in increased expression of:
- PTGS2 (PMID 21801798)

Compound: chlorobenzene (MeSH C031294)
